enzalutamide
Homo sapiens, Comparative Toxicogenomics Database, MeSH C540278

Enzalutamide affects the expression of mRNA:
- ADAM10, ADAM17, ANXA4, APH1A, APH1B, APP, CDKN1B, CEBPA, CREBBP, DTX2, DTX3, DTX4, EP300, EPN1, FOXA1, GALNT11, GMDS, GOT1, HES1, HNF1B, IFT172, IFT74, ITCH, ITGB1BP1, JAG1, JAG2, KAT2B, KRT19, MAML1, MAML3, MDK, MIB1, MIB2, MYC, NCSTN, NEURL1B, NKAP, NLE1, NOTCH1, NOTCH2, NOTCH3, PERP, POFUT1, PSEN1, PSEN2, PSENEN, RBM15, RBPJ, RPS19, RPS27A, S1PR3, SEL1L, SNW1, SOX9, SPEN, SUSD5, UBA52, UBB, UBC, WDR12 (PMID 30940724)

Enzalutamide results in decreased expression of mRNA:
- AADAT, ABCC4, ACSM1, ADPRM, AFF3, ALDH1A3, ALPK2, AZGP1, BMPR1B, C1orf116, CRISP3, CRYM, CSGALNACT1, DPP4, EDEM3, EFCAB12, ELL2, ELOVL7, GNMT, GREB1, IGF1, IGF1R, IQGAP2, KIF5C, KLK2, LCK, LCP1, MAF, MAP2, MPC2, MYO1B, NKX3-1, PLA2G5, PLOD2, PTGER4, RGS2, RHOU, SELENOP, SLC22A3, SOCS2, SPOCK1, ST6GALNAC1, TENM1, TMCC3, TMPRSS2, TPD52, TRPM8, WWTR1 (PMID 29581250)
- FKBP5, KLK3 (PMID 32184358)
- MSMB (PMID 33932781)

Enzalutamide results in decreased expression of protein:
- AR, CASP3, CASP8, CCNB1, EED, EZH2, SUZ12 (PMID 32805266)
- KLK3 (PMID 19359544)
- MYC (PMID 32184358)

Enzalutamide results in decreased activity of protein:
- AR (PMID 28757136)

Enzalutamide results in decreased expression of protein alternative form:
- AR (PMID 32805266)

Enzalutamide results in increased expression of protein:
- CD46 (PMID 30185663)

Enzalutamide results in increased expression of mRNA:
- KLK3 (PMID 23704919)

Enzalutamide results in decreased cleavage of protein:
- PARP1 (PMID 32184358)

Interactions in context:
- AR alternative form results in decreased susceptibility to enzalutamide (PMID 25908785)
- AR protein alternative form results in decreased susceptibility to enzalutamide (PMID 24740322)
- AR protein results in decreased susceptibility to enzalutamide (PMID 30940724)
- enzalutamide binds to and results in decreased localization of and results in decreased activity of AR protein (PMID 19359544)
- [enzalutamide co-treated with GSK-2816126] inhibits the reaction [AR protein binds to [EZH2 protein binds to SUZ12 protein binds to EED protein]] (PMID 32805266)
- [enzalutamide co-treated with Niclosamide] results in decreased expression of AR protein (PMID 25970160)
- [enzalutamide co-treated with NVP-BHG712] results in decreased expression of AR mRNA (PMID 32184358)
- [enzalutamide co-treated with NVP-BHG712] results in decreased expression of AR mRNA alternative form (PMID 32184358)
- [enzalutamide co-treated with NVP-BHG712] results in decreased expression of AR protein (PMID 32184358)
- [enzalutamide co-treated with NVP-BHG712] results in decreased expression of AR protein alternative form (PMID 32184358)
- enzalutamide inhibits the reaction [Dihydrotestosterone affects the localization of AR protein] (PMID 24759320, 27994731)
- enzalutamide inhibits the reaction [Dihydrotestosterone promotes the reaction [AR protein binds to MYC enhancer]] (PMID 24759320)
- enzalutamide inhibits the reaction [Dihydrotestosterone results in increased activity of AR protein] (PMID 27994731)
- enzalutamide inhibits the reaction [Dihydrotestosterone results in increased expression of AR mRNA] (PMID 24740322)
- Niclosamide inhibits the reaction [AR protein alternative form results in decreased susceptibility to enzalutamide] (PMID 24740322)
- [nirogacestat results in increased susceptibility to enzalutamide] which results in decreased expression of AR protein (PMID 30940724)
- enzalutamide promotes the reaction [Niclosamide results in decreased expression of BIRC5 protein] (PMID 25970160)
- enzalutamide promotes the reaction [NVP-BHG712 results in increased cleavage of CASP3 protein] (PMID 32184358)
- [enzalutamide co-treated with NVP-BHG712] results in decreased expression of CDC25C mRNA (PMID 32184358)
- [enzalutamide co-treated with NVP-BHG712] results in decreased expression of CDC25C protein (PMID 32184358)
- KDM1A protein promotes the reaction [enzalutamide results in decreased expression of CRYM mRNA] (PMID 29581250)
- enzalutamide promotes the reaction [GSK-2816126 results in decreased expression of EED protein] (PMID 32805266)
- GSK-2816126 promotes the reaction [enzalutamide results in decreased expression of EED protein] (PMID 32805266)
- enzalutamide promotes the reaction [EPHB4 protein affects the expression of KLK3 protein] (PMID 32184358)
- EPHB4 protein affects the reaction [enzalutamide results in decreased cleavage of PARP1 protein] (PMID 32184358)
- EPHB4 protein affects the susceptibility to enzalutamide (PMID 32184358)
- [enzalutamide co-treated with NVP-BHG712] results in decreased expression of FKBP5 mRNA (PMID 32184358)
- enzalutamide promotes the reaction [NVP-BHG712 results in decreased expression of FKBP5 mRNA] (PMID 32184358)
- NVP-BHG712 promotes the reaction [enzalutamide results in decreased expression of FKBP5 mRNA] (PMID 32184358)
- HOTAIR mRNA affects the susceptibility to enzalutamide (PMID 26411689)
- IL6 protein results in decreased susceptibility to enzalutamide (PMID 25970160)
- Niclosamide inhibits the reaction [IL6 protein results in decreased susceptibility to enzalutamide] (PMID 25970160)
- KDM1A protein promotes the reaction [enzalutamide results in decreased expression of KLK3 protein] (PMID 29581250)
- KDM1A protein promotes the reaction [enzalutamide results in decreased expression of LCP1 mRNA] (PMID 29581250)
- KDM1A protein promotes the reaction [enzalutamide results in decreased expression of MAP2 mRNA] (PMID 29581250)
- KDM1A protein promotes the reaction [enzalutamide results in decreased expression of MYO1B mRNA] (PMID 29581250)
- KDM1A protein promotes the reaction [enzalutamide results in decreased expression of SLC22A3 mRNA] (PMID 29581250)
- KDM1A protein promotes the reaction [enzalutamide results in decreased expression of TMCC3 mRNA] (PMID 29581250)
- [enzalutamide co-treated with NVP-BHG712] results in decreased expression of KLK3 mRNA (PMID 32184358)
- [enzalutamide co-treated with NVP-BHG712] results in decreased expression of KLK3 protein (PMID 32184358)
- enzalutamide promotes the reaction [Niclosamide results in decreased expression of KLK3 protein] (PMID 25970160)
- enzalutamide promotes the reaction [NVP-BHG712 results in decreased expression of KLK3 mRNA] (PMID 32184358)
- enzalutamide promotes the reaction [NVP-BHG712 results in decreased expression of KLK3 protein] (PMID 32184358)
- [nirogacestat results in increased susceptibility to enzalutamide] which results in decreased expression of KLK3 protein (PMID 30940724)
- NVP-BHG712 promotes the reaction [enzalutamide results in decreased expression of KLK3 protein] (PMID 32184358)
- [enzalutamide co-treated with GSK-2816126] results in increased expression of MAP1LC3B protein modified form (PMID 32805266)
- enzalutamide promotes the reaction [NVP-BHG712 results in decreased expression of MKI67 protein] (PMID 32184358)
- [enzalutamide co-treated with NVP-BHG712] results in decreased expression of MYC protein (PMID 32184358)
- enzalutamide inhibits the reaction [Dihydrotestosterone results in decreased expression of MYC mRNA] (PMID 24759320)
- enzalutamide inhibits the reaction [Dihydrotestosterone results in decreased expression of MYC protein] (PMID 24759320)
- enzalutamide promotes the reaction [Niclosamide results in decreased expression of MYC protein] (PMID 25970160)
- enzalutamide promotes the reaction [NVP-BHG712 results in decreased expression of MYC protein] (PMID 32184358)
- enzalutamide promotes the reaction [NVP-BHG712 results in decreased expression of NKX3-1 mRNA] (PMID 32184358)
- NVP-BHG712 promotes the reaction [enzalutamide results in decreased expression of NKX3-1 mRNA] (PMID 32184358)
- NOTCH1 protein affects the susceptibility to enzalutamide (PMID 30940724)
- [NOTCH1 protein affects the susceptibility to enzalutamide] which affects the cleavage of PARP1 protein (PMID 30940724)
- [enzalutamide co-treated with GSK-2816126] results in increased cleavage of PARP1 protein (PMID 32805266)
- enzalutamide promotes the reaction [NVP-BHG712 results in increased cleavage of PARP1 protein] (PMID 32184358)
- [nirogacestat results in increased susceptibility to enzalutamide] which results in increased cleavage of PARP1 protein (PMID 30940724)
- [enzalutamide co-treated with NVP-BHG712] results in decreased expression of PLK1 mRNA (PMID 32184358)
- [enzalutamide co-treated with NVP-BHG712] results in decreased expression of PLK1 protein (PMID 32184358)
- enzalutamide promotes the reaction [NVP-BHG712 results in decreased expression of PLK1 mRNA] (PMID 32184358)
- enzalutamide promotes the reaction [Niclosamide results in decreased phosphorylation of and results in decreased activity of STAT3 protein] (PMID 25970160)
- Niclosamide inhibits the reaction [STAT3 protein results in decreased susceptibility to enzalutamide] (PMID 25970160)
- STAT3 protein results in decreased susceptibility to enzalutamide (PMID 25970160)
- enzalutamide promotes the reaction [GSK-2816126 results in decreased expression of SUZ12 protein] (PMID 32805266)
- GSK-2816126 promotes the reaction [enzalutamide results in decreased expression of SUZ12 protein] (PMID 32805266)
- [enzalutamide co-treated with NVP-BHG712] results in decreased expression of UBE2C mRNA (PMID 32184358)

Effects on cell and tissue processes:
- [enzalutamide co-treated with GSK-2816126] results in decreased activation of protein kinase B activity, in Prostate, Cell Line, Tumor (PMID 32805266)
- enzalutamide results in increased apoptotic process, in Prostate, Cell Line, Tumor (PMID 30980508)
- enzalutamide results in increased apoptotic process, in Prostate, Cell Line (PMID 30980508)
- [NVP-BHG712 co-treated with enzalutamide] results in increased apoptotic process, in Prostate, Cell Line, Tumor (PMID 32184358)
- usnic acid promotes the reaction [enzalutamide results in increased apoptotic process], in Prostate, Cell Line, Tumor (PMID 30980508)
- usnic acid promotes the reaction [enzalutamide results in increased apoptotic process], in Prostate, Cell Line (PMID 30980508)
- enzalutamide promotes the reaction [Niclosamide results in increased cell death], in Prostate, Cell Line, Tumor (PMID 24740322)
- [nirogacestat results in increased susceptibility to enzalutamide] which results in increased cell death, in Prostate, Cell Line, Tumor (PMID 30940724)
- enzalutamide affects the reaction [EPHB4 protein affects cell growth], in Prostate, Cell Line, Tumor (PMID 32184358)
- enzalutamide promotes the reaction [NVP-BHG712 results in decreased cell growth], in Prostate, Cell Line, Tumor (PMID 32184358)
- enzalutamide results in decreased cell growth, in Prostate, Cell Line, Tumor (PMID 32184358)
- enzalutamide results in decreased cell growth, in Prostate, PC-3 Cells (PMID 39180863)
- EPHB2 protein modified form inhibits the reaction [enzalutamide results in decreased cell growth], in Prostate, Cell Line, Tumor (PMID 32184358)
- [nirogacestat results in increased susceptibility to enzalutamide] which results in decreased cell growth, in Prostate, Cell Line, Tumor (PMID 30940724)
- [NVP-BHG712 co-treated with enzalutamide] results in decreased cell growth, in Prostate, Cell Line, Tumor (PMID 32184358)
- NVP-BHG712 promotes the reaction [enzalutamide results in decreased cell growth], in Prostate, Cell Line, Tumor (PMID 32184358)
- [HOTAIR mRNA affects the susceptibility to enzalutamide] which affects cell population proliferation, in Prostate, Cell Line, Tumor (PMID 26411689)
- Dibutyl Phthalate inhibits the reaction [enzalutamide results in decreased cellular metabolic process], in Prostate, Cell Line, Tumor (PMID 36828243)
- enzalutamide promotes the reaction [NVP-BHG712 results in decreased cellular metabolic process], in Prostate, Cell Line, Tumor (PMID 32184358)
- enzalutamide results in decreased cellular metabolic process, in Prostate, Cell Line, Tumor (PMID 30980508, 32184358, 36828243)
- enzalutamide results in decreased cellular metabolic process, in Prostate, Cell Line (PMID 30980508)
- N-methyl-delta-3,3-dihydroindole-2,2 diketone inhibits the reaction [Dibutyl Phthalate inhibits the reaction [enzalutamide results in decreased cellular metabolic process]], in Prostate, Cell Line, Tumor (PMID 36828243)
- [NOTCH1 protein affects the susceptibility to enzalutamide] which affects cellular metabolic process, in Prostate, Cell Line, Tumor (PMID 30940724)
- NVP-BHG712 promotes the reaction [enzalutamide results in decreased cellular metabolic process], in Prostate, Cell Line, Tumor (PMID 32184358)
- usnic acid promotes the reaction [enzalutamide results in decreased cellular metabolic process], in Prostate, Cell Line, Tumor (PMID 30980508)
- usnic acid promotes the reaction [enzalutamide results in decreased cellular metabolic process], in Prostate, Cell Line (PMID 30980508)
- [[enzalutamide co-treated with usnic acid] results in increased negative regulation of mitotic cell cycle] which results in increased G0 to G1 transition, in Prostate, Cell Line (PMID 30980508)
- [enzalutamide results in increased negative regulation of mitotic cell cycle] which results in increased G0 to G1 transition, in Prostate, Cell Line, Tumor (PMID 30980508)
- usnic acid promotes the reaction [[enzalutamide results in increased negative regulation of mitotic cell cycle] which results in increased G0 to G1 transition], in Prostate, Cell Line, Tumor (PMID 30980508)
- enzalutamide results in increased negative regulation of cell migration, in Prostate, Cell Line, Tumor (PMID 32805266)
- enzalutamide promotes the reaction [GSK-2816126 results in increased negative regulation of cell population proliferation], in Prostate, Cell Line, Tumor (PMID 32805266)
- enzalutamide results in increased negative regulation of cell population proliferation, in Prostate, Cell Line, Tumor (PMID 29581250, 32805266)
- GSK-2816126 promotes the reaction [enzalutamide results in increased negative regulation of cell population proliferation], in Prostate, Cell Line, Tumor (PMID 32805266)
- KDM1A protein inhibits the reaction [enzalutamide results in increased negative regulation of cell population proliferation], in Prostate, Cell Line, Tumor (PMID 29581250)
- [Sirolimus co-treated with enzalutamide] results in increased negative regulation of cell population proliferation, in Mammary Glands, Human, Cell Line, Tumor (PMID 27255535)
- [enzalutamide co-treated with usnic acid] results in increased negative regulation of mitotic cell cycle, in Prostate, Cell Line (PMID 30980508)
- enzalutamide results in increased negative regulation of mitotic cell cycle, in Prostate, Cell Line, Tumor (PMID 30980508, 32805266)
- [enzalutamide co-treated with Niclosamide] results in increased positive regulation of apoptotic process, in Prostate, Cell Line, Tumor (PMID 25970160)
- enzalutamide promotes the reaction [Niclosamide results in decreased positive regulation of cell migration], in Prostate, Cell Line, Tumor (PMID 25970160)
- [enzalutamide co-treated with Niclosamide] results in decreased positive regulation of cell population proliferation, in Prostate, Cell Line, Tumor (PMID 25970160)
- enzalutamide inhibits the reaction [KDM1A protein results in increased positive regulation of cell population proliferation], in Prostate, Cell Line, Tumor (PMID 29581250)
- [Niclosamide results in increased positive regulation of cellular response to drug] which results in increased susceptibility to enzalutamide, in Prostate, Cell Line, Tumor (PMID 25970160)
- enzalutamide inhibits the reaction [1,2-dibromo-4-(1,2-dibromoethyl)cyclohexane results in increased positive regulation of protein import into nucleus], in HeLa Cells (PMID 29556062)
- enzalutamide inhibits the reaction [[1,2-dibromo-4-(1,2-dibromoethyl)cyclohexane results in increased positive regulation of protein import into nucleus] which affects the localization of AR protein], in HeLa Cells (PMID 29556062)
